rlim (ZFIN:ZDB-GENE-120809-2)
GO-CAM causal activity model. Organism: Danio rerio.

Annotated activities:
- rlim acts causally upstream of or within regulation of transforming growth factor beta receptor signaling pathway [PMID 22560923]